MNXR194990: acridone synthase

Reaction: pentanoyl-CoA + 3 malonyl-CoA = Unknown + 3 CO2 + 4 CoA
Not balanced or not checked.
Compounds:
- pentanoyl-CoA (MNXM1104372; chebi:57389), C26H40N7O17P3S, charge -4, SMILES CCCCC(=O)SCCNC(=O)CCNC(=O)[C@H](O)C(C)(C)COP(=O)([O-])OP(=O)([O-])OC[C@H]1O[C@@H](N2C=NC3=C2N=CN=C3N)[C@H](O)[C@@H]1OP(=O)([O-])[O-]
- malonyl-CoA (MNXM1106093; chebi:57384), C24H33N7O19P3S, charge -5, SMILES CC(C)(COP(=O)([O-])OP(=O)([O-])OC[C@H]1O[C@@H](N2C=NC3=C2N=CN=C3N)[C@H](O)[C@@H]1OP(=O)([O-])[O-])[C@@H](O)C(=O)NCCC(=O)NCCSC(=O)CC(=O)[O-]
- Unknown (MNXM1104963; sabiorkM:7)
- CO2 (MNXM13; chebi:16526), CO2, charge 0, SMILES O=C=O
- CoA (MNXM727276; chebi:57287), C21H32N7O16P3S, charge -4, SMILES CC(C)(COP(=O)([O-])OP(=O)([O-])OC[C@H]1O[C@@H](N2C=NC3=C2N=CN=C3N)[C@H](O)[C@@H]1OP(=O)([O-])[O-])[C@@H](O)C(=O)NCCC(=O)NCCS
EC numbers: 2.3.1.159 (acridone synthase); 2.3.1.74 (chalcone synthase)

The same reaction in each source database:
- SABIO-RK 15566: 3 Malonyl-CoA + n-Valeryl-CoA = Unknown + 4 Coenzyme A + 3 CO2
